Automatic matches of the figure's words to Homo sapiens gene names (unchecked): BACE1, GPX4, VIT

Caption: Ferroptosis in Alzheimer's disease. In health, selenium (Se) in the brain can inhibit Aβ generation and tau hyperphosphorylation by modulating PP2A activity. Selenocysteine promotes the synthesis of GPx4, where it forms the active site. Accumulation of iron (e.g., from aging or from BACE1 processing of APP) increases the reaction of cytoplasmic Fe2+ with H2O2 to generate the hydroxyl radical (HO, Fenton chemistry), which then reacts with PUFA-containing membrane phospholipids, generating lipid peroxides and initiating lipid radical propagation, which then disrupts the plasma membrane and causes ferroptosis. This mechanism is initiated by autoxidation, but arachidonate lipoxygenase 15-mediated peroxidation of phospholipids can also initiate ferroptosis in an iron-dependent manner (). Se, N-acetylcysteine (NAC), α-tocopherol (Vit E), and deferiprone act on different components of the pathway to prevent ferroptosis, potentially accounting for their putative clinical benefits for AD. AD, Alzheimer's disease; Aβ, amyloid β; APP, amyloid precursor protein; BACE1, β-site amyloid precursor protein cleaving enzyme 1; GPx4, glutathione peroxidase 4; PP2A, protein phosphatase 2A; PUFA, polyunsaturated fatty acids.
Paper: The essential elements of Alzheimer’s disease. Peng Lei, et al. J Biol Chem. 2021;296:100105. PMC7948403, F5
Pathway figure: Ferroptosis in Alzheimer's disease
